Lipoteichoic acid biosynthesis in Staphylococcus aureus (strain COL)

Class: Cell wall biogenesis

Member: D-alanine--D-alanyl carrier protein ligase, gene dltA (SACOL0935), UniProt Q5HHF2, EC 6.2.1.54
  holo-[D-alanyl-carrier protein] + D-alanine + ATP = D-alanyl-[D-alanyl-carrier protein] + AMP + diphosphate [RHEA:55132]
  Location: Cytoplasm
  Evidence for the pathway: by sequence model
Member: D-alanyl carrier protein, gene dltC (SACOL0937), UniProt Q5HHF0
  Location: Cytoplasm
  Function: Carrier protein involved in the D-alanylation of lipoteichoic acid (LTA). The loading of thioester-linked D-alanine onto DltC is catalyzed by D-alanine--D-alanyl carrier protein ligase DltA. The DltC-carried D-alanyl group is further transferred to cell membrane phosphatidylglycerol (PG) by forming an ester bond, probably catalyzed by DltD. D-alanylation of LTA plays an important role in modulating the properties of the cell wall in Gram-positive bacteria, influencing the net charge of the cell wall.
  Evidence for the pathway: by sequence model
Member: Proton-coupled antiporter flippase LtaA, gene ltaA (SACOL1021), UniProt Q5HH70
  Location: Cell membrane; Multi-pass membrane protein
  Function: Proton-coupled antiporter flippase that catalyzes the translocation, from the inner to the outer leaflet of the cell membrane, of the lipid-linked disaccharide (anchor-LLD) that anchors lipoteichoic acids (LTA) to the cell membrane.
  Evidence for the pathway: by similarity
Member: Lipoteichoic acid synthase, gene ltaS (SACOL0778), UniProt Q5HHV4, EC 2.7.8.-
  Location: Cell membrane; Multi-pass membrane protein. [Processed glycerol phosphate lipoteichoic acid synthase]: Secreted
  Function: Catalyzes the polymerization of lipoteichoic acid (LTA) polyglycerol phosphate, a reaction that presumably uses phosphatidylglycerol (PG) as substrate. Is required for staphylococcal growth and cell division process (By similarity).
